Pathway figure: Tryptophan biosynthetic pathway in M
Paper: The tryptophan biosynthetic pathway is essential for Mycobacterium tuberculosis to cause disease. J. Shaun Lott. Biochem Soc Trans. 2020 Oct 30;48(5):2029-2037. PMC7609029, Figure 1

Caption: The tryptophan biosynthetic pathway in M. tuberculosis.The steps in the biosynthesis of tryptophan are shown in black. The points of action in the pathway of the inhibitors BRD4592 and IPA and the antimetabolite 5-fluoroanthranilate are shown in red.
